ERCC6L: pathway-derived functional interactions
Reactome functional interaction network. Organism: Homo sapiens.

- ERCC6L is acted on by [activation, catalysis] CCNB1, CDK1.
- ERCC6L is acted on by [catalysis, same complex, shared input] PLK1.
- ERCC6L is acted on by [catalysis] CCNB2, ESPL1.
- ERCC6L is functionally linked, without direction, to [same complex, same reaction, shared input] CDC42, DIAPH2.
- ERCC6L is functionally linked, without direction, to [same complex, shared input] AHCTF1, AURKB, B9D2, BIRC5, BUB1, BUB1B, BUB3, CDC20, CDCA5, CDCA8, CENPA, CENPC, CENPE, CENPF, CENPH, CENPI, CENPK, CENPL, CENPM, CENPN, CENPO, CENPP, CENPQ, CENPS, CENPT, CENPU, CKAP5, CLASP1, CLASP2, CLIP1, DSN1, DYNC1H1, DYNC1I1, DYNC1I2, DYNC1LI1, DYNC1LI2, DYNLL1, DYNLL2, EML4, INCENP, ITGB3BP, KIF18A, KIF2A, KIF2B, KIF2C, KNL1, KNTC1, MAD1L1, MAD2L1, MAPRE1, MIS12, NDC80, NDE1, NDEL1, NSL1, NUDC, NUF2, NUP107, NUP133, NUP160, NUP37, NUP43, NUP85, NUP98, PAFAH1B1, PDS5A, PDS5B, PMF1, PPP1CC, RAD21, RANBP2, RANGAP1, RCC2, RPS27, SEC13, SEH1L, SGO1, SGO2, SKA1, SKA2, SMC1A, SMC3, SPC24, SPC25, SPDL1, STAG1, STAG2, TAOK1, WAPL, XPO1, ZW10, ZWILCH, ZWINT.